Pathway figure: Serelaxin Inhibits Lipopolysaccharide-induced Inflammatory Response in Cardiac Fibroblasts by Activating Peroxisome Proliferator-activated ReceptorG and Suppressing the Nuclear Factor-Kappa B Signaling Pathway
Paper: Serelaxin Inhibits Lipopolysaccharide-induced Inflammatory Response in Cardiac Fibroblasts by Activating Peroxisome Proliferator-activated Receptor-γ and Suppressing the Nuclear Factor-Kappa B Signaling Pathway. Xueping Wu, et al. J Cardiovasc Pharmacol. 2023 Sep;82(3):201-211. PMC10473033, F9

Caption: Proposed schematic diagram for the mechanisms of sRLX against LPS-induced inflammation and fibrosis.
